# NrtR regulon

Organism: Corynebacterium glutamicum ATCC 13032
Source: RegPrecise 3
Regulator type: Transcription factor
Regulation mode: repressor
Size: 4 genes in 1 operons
Method: comparative genomics reconstruction; positions are relative to the first gene's start codon

Regulated operons:
- nrtR-nadA-nadC-sufS. Sites: TTAGAGTCAAAGTGACTGTAA at -64 (score 6.6); TTAAAGTCAGATTGACCCTAA at -30 (score 6.5). Genes: nrtR (cg1218): Nudix-related transcriptional regulator NrtR; nadA (cg1216): Quinolinate synthetase (EC 4.1.99.-); nadC (cg1215): Quinolinate phosphoribosyltransferase [decarboxylating] (EC 2.4.2.19); sufS (cg1214): Cysteine desulfurase (EC 2.8.1.7).

Biological process: NAD biosynthesis
Effector: Adenosine diphosphate ribose
Regulator family: NrtR
Regulator locus tag: cg1218
Regulog: NrtR - Corynebacteriaceae
